MNXR192868: reaction in the MetaNetX namespace

Reaction: an L-alanyl-[ClbB polyketide synthase] (MNXM1133965) + H(+) (MNXM1) + AMP (MNXM728294) = a holo [ClbB polyketide synthase] (MNXM1134222) + L-alanyl-5'-AMP (MNXM164863)
Mass and charge balanced.

The same reaction in each source database:
- MetaCyc RXN-21106: (L-alanyl)adenylate + a holo [ClbB polyketide synthase] => an L-alanyl-[ClbB polyketide synthase] + AMP + H+
